Biosynthesis of Orsellinic acid in Moniliophthora roreri MCA 2997

Organism: Moniliophthora roreri MCA 2997 (NCBI taxon 1381753)
Biosynthetic class: PKS
Locus: AWSO01000045.1, positions 179446-203577
Annotation: completeness unknown, quality questionable.

Compounds
Orsellinic acid: C8H8O4, 168.1500 Da; SMILES CC1=CC(=CC(=C1C(=O)O)O)O; structure evidence: NMR [doi:10.1126/sciadv.aar5459]; database ids pubchem:68072

Genes, in cluster order
Moror_6828 (ESK96608.1; 482 aa, + strand): monocarboxylate permease-like protein. predicted role: transport
Moror_6829 (ESK96609.1; 306 aa, - strand): nad dependent epimerase dehydratase family protein. predicted role: biosynthetic, additional
Moror_6830 (ESK96610.1; 1086 aa, - strand): hypothetical protein. predicted role: biosynthetic; domain order AMP-binding - PP-binding - TD
Moror_6831 (ESK96611.1; 291 aa, + strand): carbonyl reductase. predicted role: biosynthetic, additional
Moror_6832 (ESK96612.1; 691 aa, + strand): phenol 2-monooxygenase. predicted role: biosynthetic, additional
Moror_6833 (ESK96613.1; 2201 aa, - strand): polyketide synthase. predicted role: biosynthetic; domain order SAT - PKS_KS(Iterative-KS) - PKS_AT - PT - PP-binding - PP-binding - PP-binding - Thioesterase
Moror_6834 (ESK96614.1; 251 aa, + strand): short-chain dehydrogenase reductase sdr. predicted role: biosynthetic, additional; domain order PKS_KR

References: PMID 29651464, doi:10.1126/sciadv.aar5459